mouse-Prcd-retinitis pigmentosa
Organism: Mus musculus
Type: Gene Ontology causal activity model
Gene products: Gnao1, Rho, Zdhhc3

Activities in causal order:
1. palmitoyltransferase activity, enabled by Zdhhc3 [PMID 27613864]
   PR:000049786 => PR:000049785 [PMID 27613864]
   occurs in: Golgi apparatus (part of eye photoreceptor cell (part of retina)) [PMID 27613864]
   part of: protein palmitoylation (part of protein localization to photoreceptor outer segment; part of protein palmitoylation (occurs in retina; output Gnao1; output Rho); occurs in eye photoreceptor cell (part of retina); output PR:000049785) [PMID 27613864]
2. protein localization to photoreceptor outer segment
   transports or maintains localisation of: PR:000049785 [PMID 27613864]
   is causally upstream of step 3 (PR:000049785 activity) [PMID 27613864]
3. activity of PR:000049785 [PMID 27613864]
   occurs in: photoreceptor outer segment membrane (part of eye photoreceptor cell (part of retina)) [PMID 27613864]
   part of: detection of light stimulus involved in visual perception (occurs in eye photoreceptor cell (part of retina)) [PMID 27613864]
4. palmitoyltransferase activity
   input: Rho [PMID 27613864]
   part of: protein palmitoylation (occurs in retina; output Gnao1; output Rho) [PMID 27613864]
5. palmitoyltransferase activity
   input: Gnao1 [PMID 27613864]
   part of: protein palmitoylation (occurs in retina; output Gnao1; output Rho) [PMID 27613864]